Text mining of the figure suggests these Homo sapiens genes: CALR, CD40, HMGB1

Caption: Integrative summary of ICD modalities, hallmarks, and therapeutic strategies to enhance antitumor immunity. (A) Multiple regulated cell-death modalities, including immunogenic apoptosis, necroptosis, and ferroptosis, have been reported to elicit ICD in a context-dependent manner. Importantly, none of these modalities should be considered uniformly immunogenic or non-immunogenic solely on the basis of morphology or inflammatory features. (B) Canonical ICD hallmarks (CARL exposure, ATP release, HMBG1 release, and type I IFN signaling) promote dendritic cell-mediated antigen uptake and cross-presentation. (C) Therapeutic strategies to exploit ICD include ICD-inducing therapies and rational combinations with immunomodulators (e.g., immune checkpoint blockade; STING/TLR/CD40 agonism) and tumor microenvironment interventions (e.g., adenosine pathway inhibition, suppression of Treg/MDSC activity, vascular normalization), collectively reinforcing antigen-specific T-cell immunity and durable tumor control. Key experimental standards required to claim ICD are highlighted
Paper: What Is—and What Is Not—Immunogenic Cell Death? Functional Definitions, Experimental Standards, and Common Pitfalls. Diego Liviu Boaru, et al. Int J Mol Sci. 2026 Apr;27(7). PMC13073415, F4
Pathway figure: Integrative summary of ICD modalities, hallmarks, and therapeutic strategies to enhance antitumor immunity
